MNXR168051: reaction in the MetaNetX namespace

Reaction: 1-O-methyl-(9Z,12Z)-octadecadienoate (MNXM106622) + O2 (MNXM735438) = 1-O-methyl-(13S)-hydroperoxy-(9Z,11E)-octadecadienoate (MNXM146850)
Mass and charge balanced.

The same reaction in each source database:
- Rhea 41756: 1-O-methyl-(9Z,12Z)-octadecadienoate + O2 = 1-O-methyl-(13S)-hydroperoxy-(9Z,11E)-octadecadienoate
